Reaction: tetracosanoyl-CoA + sphinganine = Ceramide 1 Sphinganinen C240 + CoA
Not balanced or not checked.
Compounds:
- tetracosanoyl-CoA (MNXM1104012; chebi:65052), C45H78N7O17P3S, charge -4, SMILES CCCCCCCCCCCCCCCCCCCCCCCC(=O)SCCNC(=O)CCNC(=O)[C@H](O)C(C)(C)COP(=O)([O-])OP(=O)([O-])OC[C@H]1O[C@@H](N2C=NC3=C2N=CN=C3N)[C@H](O)[C@@H]1OP(=O)([O-])[O-]
- sphinganine (MNXM733692; chebi:57817), C18H40NO2, charge 1, SMILES CCCCCCCCCCCCCCC[C@@H](O)[C@@H]([NH3+])CO
- Ceramide 1 Sphinganinen C240 (MNXM2986; biggM:cer1_24)
- CoA (MNXM727276; chebi:57287), C21H32N7O16P3S, charge -4, SMILES CC(C)(COP(=O)([O-])OP(=O)([O-])OC[C@H]1O[C@@H](N2C=NC3=C2N=CN=C3N)[C@H](O)[C@@H]1OP(=O)([O-])[O-])[C@@H](O)C(=O)NCCC(=O)NCCS

The same reaction in each source database:
- BiGG: Sphinganine C18H40NO2 + Tetracosanoyl CoA   n C240CoA  C45H78N7O17P3S = Ceramide 1  Sphinganinen C240  C42H85NO3 + Coenzyme A + H+
- BiGG: Coenzyme A + H+ + Ceramide 1  Sphinganinen C240  C42H85NO3 = Sphinganine C18H40NO2 + Tetracosanoyl CoA   n C240CoA  C45H78N7O17P3S
- BiGG: Ceramide 1  Sphinganinen C240  C42H85NO3 + Coenzyme A + H+ = Sphinganine C18H40NO2 + Tetracosanoyl CoA   n C240CoA  C45H78N7O17P3S

Names: Alkaline ceramidase ceramide 1 endoplasmic reticulum; Ceramide 1 synthase 24C; Ceramide 1 synthase 24C endoplasmic reticular

Source identifiers: BiGG CERASE124er, BiGG CERS124, BiGG CERS124er
MetaNetX MNXR96634
